Equation: 5beta-cholestan-3-one + NADP(+) = cholest-4-en-3-one + NADPH + H(+)
Left side:
- 5beta-cholestan-3-one [5β-cholestan-3-one]: CHEBI:16074; formula C27H46O, charge 0; SMILES CC(C)CCC[C@@H](C)[C@H]1CC[C@H]2[C@@H]3CC[C@@H]4CC(=O)CC[C@]4(C)[C@H]3CC[C@]12C
- NADP(+) [NADP(3−)]: CHEBI:58349; formula C21H25N7O17P3, charge -3; SMILES NC(=O)c1ccc[n+]([C@@H]2O[C@H](COP(=O)([O-])OP(=O)([O-])OC[C@H]3O[C@@H](n4cnc5c(N)ncnc54)[C@H](OP(=O)([O-])[O-])[C@@H]3O)[C@@H](O)[C@H]2O)c1
Right side:
- cholest-4-en-3-one: CHEBI:16175; formula C27H44O, charge 0; SMILES CC(C)CCC[C@@H](C)[C@H]1CC[C@H]2[C@@H]3CCC4=CC(=O)CC[C@]4(C)[C@H]3CC[C@]12C
- NADPH [NADPH(4−)]: CHEBI:57783; formula C21H26N7O17P3, charge -4; SMILES NC(=O)C1=CN([C@@H]2O[C@H](COP(=O)([O-])OP(=O)([O-])OC[C@H]3O[C@@H](n4cnc5c(N)ncnc54)[C@H](OP(=O)([O-])[O-])[C@@H]3O)[C@@H](O)[C@H]2O)C=CC1
- H(+) [hydron]: CHEBI:15378; formula H, charge 1; SMILES [H+]
Reaction SMILES (left to right): [H][C@]12CC[C@]3([H])[C@]([H])(CC[C@@]4(C)[C@@]3([H])CC[C@]4([H])[C@H](C)CCCC(C)C)[C@@]1(C)CCC(=O)C2.NC(=O)C1=CC=C[N+]([C@@H]2O[C@H](COP(=O)([O-])OP(=O)([O-])OC[C@H]3O[C@@H](N4C=NC5=C4N=CN=C5N)[C@H](OP(=O)([O-])[O-])[C@@H]3O)[C@@H](O)[C@H]2O)=C1>>[H][C@@]12CCC3=CC(=O)CC[C@]3(C)[C@@]1([H])CC[C@@]1(C)[C@@]2([H])CC[C@]1([H])[C@H](C)CCCC(C)C.NC(=O)C1=CN([C@@H]2O[C@H](COP(=O)([O-])OP(=O)([O-])OC[C@H]3O[C@@H](N4C=NC5=C4N=CN=C5N)[C@H](OP(=O)([O-])[O-])[C@@H]3O)[C@@H](O)[C@H]2O)C=CC1.[H+]
Status: approved, chemically balanced.
Specific form of: a 3-oxo-5beta-steroid + NADP(+) = a 3-oxo-Delta(4)-steroid + NADPH + H(+) (RHEA:54412)

Enzymes curated in Swiss-Prot (6 proteins, 6 organisms):
- Arabidopsis thaliana (Mouse-ear cress): VEP1 (Q9STX2; experimental; PMID:19166903, PMID:20598327, PMID:22357344)
- Digitalis lanata (Grecian foxglove): (Q6PQJ9; experimental; PMID:16386278, PMID:18032383)
- Homo sapiens (Human): AKR1D1 (P51857; physiological direction right-to-left; experimental; PMID:18407998, PMID:21255593)
- Mus musculus (Mouse): Akr1d1 (Q8VCX1; physiological direction right-to-left; by similarity)
- Oryctolagus cuniculus (Rabbit): AKR1D1 (Q9TV64; physiological direction right-to-left; by similarity)
- Rattus norvegicus (Rat): Akr1d1 (P31210; physiological direction right-to-left; by similarity)

Literature: PMID:6736016, PMID:18407998, PMID:3828348, PMID:11342103, PMID:2278855, PMID:7508385, PMID:21255593

Enzyme classification: EC 1.3.1.3, Delta(4)-3-oxosteroid 5beta-reductase
Gene Ontology function: GO:0047787 Delta4-3-oxosteroid 5beta-reductase activity
Cross-references: MetaCyc CHOLESTENONE-5-BETA-REDUCTASE-RXN; KEGG R02609
Rhea entry RHEA:11524.
